Glycogen biosynthesis in Escherichia coli O17:K52:H18 (strain UMN026 / ExPEC)

Class: Glycan biosynthesis

Member: Glycogen synthase, gene glgA (ECUMN_3893), UniProt B7NE39, EC 2.4.1.21
  [(1->4)-alpha-D-glucosyl](n) + ADP-alpha-D-glucose = [(1->4)-alpha-D-glucosyl](n+1) + ADP + H(+) [RHEA:18189]
  Function: Synthesizes alpha-1,4-glucan chains using ADP-glucose.
  Evidence for the pathway: by sequence model
Member: Glucose-1-phosphate adenylyltransferase, gene glgC (ECUMN_3894), UniProt B7NE40, EC 2.7.7.27
  alpha-D-glucose 1-phosphate + ATP + H(+) = ADP-alpha-D-glucose + diphosphate [RHEA:12120]
  Regulation: Allosterically activated by fructose-1,6-bisphosphate (F16BP) and inhibited by AMP.
  Function: Involved in the biosynthesis of ADP-glucose, a building block required for the elongation reactions to produce glycogen. Catalyzes the reaction between ATP and alpha-D-glucose 1-phosphate (G1P) to produce pyrophosphate and ADP-Glc.
  Evidence for the pathway: by sequence model
